A mathematical model

Component drug
  values: ical_rescale = 1, ikr_rescale = 1
Component membrane
  values: V = -85.23 millivolt, R = 8314.47 joule per mole kelvin, T = 310 kelvin, F = 96485.3 coulomb per millimole, Cm = 0.185 microF, V_c = 0.016404 micrometre3, stim_start = 10 millisecond, stim_period = 1000 millisecond, stim_duration = 1 millisecond, stim_amplitude = 52 picoA per picoF
  i_Stim = {-stim_amplitude if time - floor(time / stim_period) * stim_period >= stim_start and time - floor(time / stim_period) * stim_period <= stim_start + stim_duration; otherwise 0}
  d(V)/dtime = (-1) / 1 * (i_K1 + i_to + i_Kr + i_Ks + i_CaL + i_NaK + i_Na + i_b_Na + i_NaCa + i_b_Ca + i_p_K + i_p_Ca + i_Stim)
Component reversal_potentials
  values: P_kna = 0.03
  E_Na = R * T / F * ln(Na_o / Na_i)
  E_K = R * T / F * ln(K_o / K_i)
  E_Ks = R * T / F * ln((K_o + P_kna * Na_o) / (K_i + P_kna * Na_i))
  E_Ca = 0.5 * R * T / F * ln(Ca_o / Ca_i)
Component inward_rectifier_potassium_current
  values: g_K1 = 5.405 nanoS per picoF
  alpha_K1 = 0.1 / (1 + exp(0.06 * (V - E_K - 200)))
  beta_K1 = (3 * exp(0.0002 * (V - E_K + 100)) + exp(0.1 * (V - E_K - 10))) / (1 + exp((-0.5) * (V - E_K)))
  xK1_inf = alpha_K1 / (alpha_K1 + beta_K1)
  i_K1 = g_K1 * xK1_inf * sqrt(K_o / 5.4) * (V - E_K)
Component rapid_time_dependent_potassium_current
  values: g_Kr = 0.153 nanoS per picoF
  i_Kr = g_Kr * ikr_rescale * sqrt(K_o / 5.4) * Xr1 * Xr2 * (V - E_K)
Component rapid_time_dependent_potassium_current_Xr1_gate
  values: Xr1 = 0.00621
  xr1_inf = 1 / (1 + exp((-26 - V) / 7))
  alpha_xr1 = 450 / (1 + exp((-45 - V) / 10))
  beta_xr1 = 6 / (1 + exp((V + 30) / 11.5))
  tau_xr1 = 1 * alpha_xr1 * beta_xr1
  d(Xr1)/dtime = (xr1_inf - Xr1) / tau_xr1
Component rapid_time_dependent_potassium_current_Xr2_gate
  values: Xr2 = 0.4712
  xr2_inf = 1 / (1 + exp((V + 88) / 24))
  alpha_xr2 = 3 / (1 + exp((-60 - V) / 20))
  beta_xr2 = 1.12 / (1 + exp((V - 60) / 20))
  tau_xr2 = 1 * alpha_xr2 * beta_xr2
  d(Xr2)/dtime = (xr2_inf - Xr2) / tau_xr2
Component slow_time_dependent_potassium_current
  values: g_Ks = 0.392 nanoS per picoF
  i_Ks = g_Ks * Xs^2 * (V - E_Ks)
Component slow_time_dependent_potassium_current_Xs_gate
  values: Xs = 0.0095
  xs_inf = 1 / (1 + exp((-5 - V) / 14))
  alpha_xs = 1400 / sqrt(1 + exp((5 - V) / 6))
  beta_xs = 1 / (1 + exp((V - 35) / 15))
  tau_xs = 1 * alpha_xs * beta_xs + 80
  d(Xs)/dtime = (xs_inf - Xs) / tau_xs
Component fast_sodium_current
  values: g_Na = 14.838 nanoS per picoF
  i_Na = g_Na * m^3 * h * j * (V - E_Na)
Component fast_sodium_current_m_gate
  values: m = 0.00172
  m_inf = 1 / (1 + exp((-56.86 - V) / 9.03))^2
  alpha_m = 1 / (1 + exp((-60 - V) / 5))
  beta_m = 0.1 / (1 + exp((V + 35) / 5)) + 0.1 / (1 + exp((V - 50) / 200))
  tau_m = 1 * alpha_m * beta_m
  d(m)/dtime = (m_inf - m) / tau_m
Component fast_sodium_current_h_gate
  values: h = 0.7444
  h_inf = 1 / (1 + exp((V + 71.55) / 7.43))^2
  alpha_h = {0.057 * exp((-(V + 80)) / 6.8) if V < -40; otherwise 0}
  beta_h = {2.7 * exp(0.079 * V) + 310000 * exp(0.3485 * V) if V < -40; otherwise 0.77 / (0.13 * (1 + exp((V + 10.66) / (-11.1))))}
  tau_h = 1 / (alpha_h + beta_h)
  d(h)/dtime = (h_inf - h) / tau_h
Component fast_sodium_current_j_gate
  values: j = 0.7045
  j_inf = 1 / (1 + exp((V + 71.55) / 7.43))^2
  alpha_j = {((-25428) * exp(0.2444 * V) - 6.948e-06 * exp((-0.04391) * V)) * (V + 37.78) / 1 / (1 + exp(0.311 * (V + 79.23))) if V < -40; otherwise 0}
  beta_j = {0.02424 * exp((-0.01052) * V) / (1 + exp((-0.1378) * (V + 40.14))) if V < -40; otherwise 0.6 * exp(0.057 * V) / (1 + exp((-0.1) * (V + 32)))}
  tau_j = 1 / (alpha_j + beta_j)
  d(j)/dtime = (j_inf - j) / tau_j
Component sodium_background_current
  values: g_bna = 0.00029 nanoS per picoF
  i_b_Na = g_bna * (V - E_Na)
Component L_type_Ca_current
  values: g_CaL = 3.98e-05 litre per farad second
  i_CaL = g_CaL * ical_rescale * d * f * f2 * fCass * 4 * (V - 15) * F^2 / (R * T) * (0.25 * Ca_ss * exp(2 * (V - 15) * F / (R * T)) - Ca_o) / (exp(2 * (V - 15) * F / (R * T)) - 1)
Component L_type_Ca_current_d_gate
  values: d = 3.373e-05
  d_inf = 1 / (1 + exp((-8 - V) / 7.5))
  alpha_d = 1.4 / (1 + exp((-35 - V) / 13)) + 0.25
  beta_d = 1.4 / (1 + exp((V + 5) / 5))
  gamma_d = 1 / (1 + exp((50 - V) / 20))
  tau_d = 1 * alpha_d * beta_d + gamma_d
  d(d)/dtime = (d_inf - d) / tau_d
Component L_type_Ca_current_f_gate
  values: f = 0.7888
  f_inf = 1 / (1 + exp((V + 20) / 7))
  tau_f = 1102.5 * exp((-(V + 27)^2) / 225) + 200 / (1 + exp((13 - V) / 10)) + 180 / (1 + exp((V + 30) / 10)) + 20
  d(f)/dtime = (f_inf - f) / tau_f
Component L_type_Ca_current_f2_gate
  values: f2 = 0.9755
  f2_inf = 0.67 / (1 + exp((V + 35) / 7)) + 0.33
  tau_f2 = 562 * exp((-(V + 27)^2) / 240) + 31 / (1 + exp((25 - V) / 10)) + 80 / (1 + exp((V + 30) / 10))
  d(f2)/dtime = (f2_inf - f2) / tau_f2
Component L_type_Ca_current_fCass_gate
  values: fCass = 0.9953
  fCass_inf = 0.6 / (1 + (Ca_ss / 0.05)^2) + 0.4
  tau_fCass = 80 / (1 + (Ca_ss / 0.05)^2) + 2
  d(fCass)/dtime = (fCass_inf - fCass) / tau_fCass
Component calcium_background_current
  values: g_bca = 0.000592 nanoS per picoF
  i_b_Ca = g_bca * (V - E_Ca)
Component transient_outward_current
  values: g_to = 0.294 nanoS per picoF
  i_to = g_to * r * s * (V - E_K)
Component transient_outward_current_s_gate
  values: s = 0.999998
  s_inf = 1 / (1 + exp((V + 20) / 5))
  tau_s = 85 * exp((-(V + 45)^2) / 320) + 5 / (1 + exp((V - 20) / 5)) + 3
  d(s)/dtime = (s_inf - s) / tau_s
Component transient_outward_current_r_gate
  values: r = 2.42e-08
  r_inf = 1 / (1 + exp((20 - V) / 6))
  tau_r = 9.5 * exp((-(V + 40)^2) / 1800) + 0.8
  d(r)/dtime = (r_inf - r) / tau_r
Component sodium_potassium_pump_current
  values: P_NaK = 2.724 picoA per picoF, K_mk = 1 millimolar, K_mNa = 40 millimolar
  i_NaK = P_NaK * K_o / (K_o + K_mk) * Na_i / (Na_i + K_mNa) / (1 + 0.1245 * exp((-0.1) * V * F / (R * T)) + 0.0353 * exp((-V) * F / (R * T)))
Component sodium_calcium_exchanger_current
  values: K_NaCa = 1000 picoA per picoF, K_sat = 0.1, alpha = 2.5, gamma = 0.35, Km_Ca = 1.38 millimolar, Km_Nai = 87.5 millimolar
  i_NaCa = K_NaCa * (exp(gamma * V * F / (R * T)) * Na_i^3 * Ca_o - exp((gamma - 1) * V * F / (R * T)) * Na_o^3 * Ca_i * alpha) / ((Km_Nai^3 + Na_o^3) * (Km_Ca + Ca_o) * (1 + K_sat * exp((gamma - 1) * V * F / (R * T))))
Component calcium_pump_current
  values: g_pCa = 0.1238 picoA per picoF, K_pCa = 0.0005 millimolar
  i_p_Ca = g_pCa * Ca_i / (Ca_i + K_pCa)
Component potassium_pump_current
  values: g_pK = 0.0146 nanoS per picoF
  i_p_K = g_pK * (V - E_K) / (1 + exp((25 - V) / 5.98))
Component calcium_dynamics
  values: Ca_i = 0.000106106 millimolar, Ca_o = 2 millimolar, Ca_SR = 3.56284 millimolar, Ca_ss = 0.000220921 millimolar, R_prime = 0.9073, k1_prime = 0.15 per millimolar2 per millisecond, k2_prime = 0.045 per millimolar per millisecond, k3 = 0.06 per millisecond, k4 = 0.005 per millisecond, EC = 1.5 millimolar, max_sr = 2.5, min_sr = 1, V_rel = 0.102 per millisecond, V_xfer = 0.0038 per millisecond, K_up = 0.00025 millimolar, V_leak = 0.00036 per millisecond, Vmax_up = 0.006375 millimolar per millisecond, Buf_c = 0.2 millimolar, K_buf_c = 0.001 millimolar, Buf_sr = 10 millimolar, K_buf_sr = 0.3 millimolar, Buf_ss = 0.4 millimolar, K_buf_ss = 0.00025 millimolar, V_sr = 0.001094 micrometre3, V_ss = 5.468e-05 micrometre3
  i_rel = V_rel * O * (Ca_SR - Ca_ss)
  i_up = Vmax_up / (1 + K_up^2 / Ca_i^2)
  i_leak = V_leak * (Ca_SR - Ca_i)
  i_xfer = V_xfer * (Ca_ss - Ca_i)
  O = k1 * Ca_ss^2 * R_prime / (k3 + k1 * Ca_ss^2)
  d(R_prime)/dtime = (-k2) * Ca_ss * R_prime + k4 * (1 - R_prime)
  k1 = k1_prime / kcasr
  k2 = k2_prime * kcasr
  kcasr = max_sr - (max_sr - min_sr) / (1 + (EC / Ca_SR)^2)
  Ca_i_bufc = 1 / (1 + Buf_c * K_buf_c / (Ca_i + K_buf_c)^2)
  Ca_sr_bufsr = 1 / (1 + Buf_sr * K_buf_sr / (Ca_SR + K_buf_sr)^2)
  Ca_ss_bufss = 1 / (1 + Buf_ss * K_buf_ss / (Ca_ss + K_buf_ss)^2)
  d(Ca_i)/dtime = Ca_i_bufc * ((i_leak - i_up) * V_sr / V_c + i_xfer - 1 * (i_b_Ca + i_p_Ca - 2 * i_NaCa) * Cm / (2 * 1 * V_c * F))
  d(Ca_SR)/dtime = Ca_sr_bufsr * (i_up - (i_rel + i_leak))
  d(Ca_ss)/dtime = Ca_ss_bufss * ((-1) * i_CaL * Cm / (2 * 1 * V_ss * F) + i_rel * V_sr / V_ss - i_xfer * V_c / V_ss)
Component sodium_dynamics
  values: Na_i = 10.1208 millimolar, Na_o = 140 millimolar
  d(Na_i)/dtime = (-1) * (i_Na + i_b_Na + 3 * i_NaK + 3 * i_NaCa) / (1 * V_c * F) * Cm
Component potassium_dynamics
  values: K_i = 135.38 millimolar, K_o = 5.4 millimolar
  d(K_i)/dtime = (-1) * (i_K1 + i_to + i_Kr + i_Ks + i_p_K + i_Stim - 2 * i_NaK) / (1 * V_c * F) * Cm

This is Alternans and spiral breakup in a human ventricular tissue model (CellML model, repository FarmHJ/binding-mechanism-extend).

Publication: PMID 16565318

This is the EPICARDIAL CELL VARIANT of the model. This model was created by Penny Noble of Oxford University and is known to read in COR and PCEnv. A stimulus protocol has been added that allows the model to simulate multiple action potentials at 1Hz.
ABSTRACT: Ventricular fibrillation (VF) is one of the main causes of death in the Western world. According to one hypothesis, the chaotic excitation dynamics during VF are the result of dynamical instabilities in action potential duration (APD) the occurrence of which requires that the slope of the APD restitution curve exceeds 1. Other factors such as electrotonic coupling and cardiac memory also determine whether these instabilities can develop. In this paper we study the conditions for alternans and spiral breakup in human cardiac tissue. Therefore, we develop a new version of our human ventricular cell model, which is based on recent experimental measurements of human APD restitution and includes a more extensive description of intracellular calcium dynamics. We apply this model to study the conditions for electrical instability in single cells, for reentrant waves in a ring of cells, and for reentry in two-dimensional sheets of ventricular tissue. We show that an important determinant for the onset of instability is the recovery dynamics of the fast sodium current. Slower sodium current recovery leads to longer periods of spiral wave rotation and more gradual conduction velocity restitution, both of which suppress restitution-mediated instability. As a result, maximum restitution slopes considerably exceeding 1 (up to 1.5) may be necessary for electrical instability to occur. Although slopes necessary for the onset of instabilities found in our study exceed 1, they are within the range of experimentally measured slopes. Therefore, we conclude that steep APD restitution-mediated instability is a potential mechanism for VF in the human heart.
The original paper reference is cited below:
Alternans and spiral breakup in a human ventricular tissue model, K.H.W.J. ten Tusscher, A.V. Panfilov, Sep 2006, American Journal of Physiology, Heart and Circulatory Physiology, 291 3, H1088-1100. PubMed ID: 16565318